Defective MMACHC causes MAHCC

Organism: Homo sapiens
Source: Reactome R-HSA-3359474

Part of: Defects in cobalamin (B12) metabolism

Defects in MMACHC cause methylmalonic aciduria and homocystinuria type cblC (MMAHCC; MIM:277400). MMAHCC is the most common disorder of cobalamin metabolism and is characterized by decreased levels of the coenzymes adenosylcobalamin (AdoCbl) and methylcobalamin (MeCbl). Affected individuals may have developmental, haematologic, neurologic, metabolic, ophthalmologic, and dermatologic clinical findings (Lerner-Ellis et al. 2006).
PMID: 16311595

Steps (the source gives no order):

Step 1: Defective MMACHC does not decyanate CNCbl
Methylmalonic aciduria and homocystinuria type C protein (MMACHC aka cblC protein) is suggested to be involved in the binding and intracellular transport of cobalamin (Cbl aka vitamin B12, cob(III)alamin). MMACHC can catalyse the removal of the "R" group (formally known as the upper axial ligand) from R-Cbl (where R can be Ado-, Me- or CN-) resulting in the reduction of Cbl (+3 oxidation state) to cob(II)alamin (B12r, vitamin B12r, +2 oxidation state) (Hannibal et al. 2009). Cob(II)alamin is escorted by MMACHC to its destination enzyme partners in the mitochondria and cytosol.
Defects in MMACHC cause methylmalonic aciduria and homocystinuria type cblC (MMAHCC; MIM:277400). MMAHCC is the most common disorder of cobalamin metabolism and is characterized by decreased levels of the coenzymes adenosylcobalamin (AdoCbl) and methylcobalamin (MeCbl). Affected individuals may have developmental, haematologic, neurologic, metabolic, ophthalmologic, and dermatologic clinical findings (Lerner-Ellis et al. 2006). This disease is usually seen in infancy or childhood but can also present in later life. The common mutations 271dupA (p.R91Kfs*14) and R111*, found in approximately 40% and 5% of patients respectively, and W203* (this mutation is extremely common in Chinese patients where the c.271dupA mutation is virtually unknown) present in early-onset forms of the disease (Morel et al. 2006, Lerner-Ellis et al. 2006, Lerner-Ellis et al. 2009, Liu et al. 2010) whereas the mutations R132* and R161Q present in adulthood (Lerner-Ellis et al. 2009, Liu et al. 2010).
Failed reaction: it does not take place, and no products form. Normal inputs: NADPH + MMACHC mutants + CNCbl + H+
Takes place in: cytosol
Where:
  MMACHC mutants = any of MMACHC R111*, MMACHC R91Kfs*14, MMACHC R132*, MMACHC R161Q, MMACHC W203*
  MMACHC R91Kfs*14: with Replacement of residues 91 to 103 by KREPPRAADRNHC
  CNCbl = cyanocob(III)alamin
PMID: 19370762, 16714133, 19447654, 20631720, 16311595

Step 2: Defective MMACHC does not reduce Cbl
Methylmalonic aciduria and homocystinuria type C protein (MMACHC aka cblC protein) is suggested to be involved in the binding and intracellular transport of cobalamin (Cbl aka vitamin B12, cob(III)alamin). MMACHC can catalyse the removal of the "R" group (formally known as the upper axial ligand) from R-Cbl (where R can be Ado-, Me- or CN-) resulting in the reduction of Cbl (+3 oxidation state) to cob(II)alamin (B12r, vitamin B12r, +2 oxidation state) (Hannibal et al. 2009). Cob(II)alamin is escorted by MMACHC to its destination enzyme partners in the mitochondria and cytosol.
Defects in MMACHC cause methylmalonic aciduria and homocystinuria type cblC (MMAHCC; MIM:277400). MMAHCC is the most common disorder of cobalamin metabolism and is characterized by decreased levels of the coenzymes adenosylcobalamin (AdoCbl) and methylcobalamin (MeCbl). Affected individuals may have developmental, haematologic, neurologic, metabolic, ophthalmologic, and dermatologic clinical findings (Lerner-Ellis et al. 2006). This disease is usually seen in infancy or childhood but can also present in later life. The common mutations 271dupA (p.R91Kfs*14) and R111*, found in approximately 40% and 5% of patients respectively, and W203* (this mutation is extremely common in Chinese patients where the c.271dupA mutation is virtually unknown) present in early-onset forms of the disease (Morel et al. 2006, Lerner-Ellis et al. 2006, Lerner-Ellis et al. 2009, Liu et al. 2010) whereas the mutations R132* and R161Q present in adulthood (Lerner-Ellis et al. 2009, Liu et al. 2010).
Failed reaction: it does not take place, and no products form. Normal inputs: NADPH + MMACHC mutants + Cbl + H+
Takes place in: cytosol
Where:
  Cbl = cob(III)alamin
PMID: 19370762, 16714133, 19447654, 20631720, 16311595

Participating genes (1): MMACHC